Target: BRMS1L
Organism: Homo sapiens
Identifier: Q5PSV4
Protein name: Breast cancer metastasis-suppressor 1-like protein

Regulation collected from pathway and interaction resources:
AR (Androgen receptor) regulates transcription of BRMS1L [HTRIdb; PMID 20610535]
Binding partners, no direction known: ACTN2 [HuRI, InnateDB, IntAct; PMID 25416956, 31515488, 32296183]; HDAC1 [HINT, HPRD; PMID 23752268, 26496610, 33961781, 35271311, 15451426]; RBBP4 [HINT, HPRD; PMID 33961781, 35271311, 15451426]; SAP30 [HINT, HPRD; PMID 26496610, 33961781, 15451426]

Intercellular roles and location: intracellular